Compound: Trehalose-6,6'-dibehenate
KEGG compound C19190
Also called: Trehalose 6,6'-dibehenate; TDB

Properties
- Formula: C56H106O13
- Exact mass: 986.7633
- Mol weight: 987.43

Pathways
- Tuberculosis (map05152)

Classification
- Lipids > SL  Saccharolipids > SL03 Acyltrehaloses

Comment
- Synthetic analog of Trehalose-6,6'-dimycolate

Cross-references
- CAS: 66758-35-8
- PubChem: 124489862
- ChEBI: 82287
